MNXR123455: 3-cis,cis-delta19,31-3-hydroxyC50:2-[acyl-carrier protein] dehydratase

Reaction: O-[S-(3R-hydroxy-19Z,31Z-pentacontadienoylpantetheine)-4'-phosphoryl]-L-serine residue (MNXM11036) = O-[S-(2E,19Z,31Z-pentacontatrienoylpantetheine)-4'-phosphoryl]-L-serine residue (MNXM13113) + H2O (WATER)
Mass and charge balanced.
Compounds:
- O-[S-(3R-hydroxy-19Z,31Z-pentacontadienoylpantetheine)-4'-phosphoryl]-L-serine residue (MNXM11036; chebi:87913), C64H119N3O10PS*2, charge -1, SMILES [*]N[C@@H](COP(=O)([O-])OCC(C)(C)[C@@H](O)C(=O)NCCC(=O)NCCSC(=O)C[C@H](O)CCCCCCCCCCCCCCC/C=C\CCCCCCCCCC/C=C\CCCCCCCCCCCCCCCCCC)C([*])=O
- O-[S-(2E,19Z,31Z-pentacontatrienoylpantetheine)-4'-phosphoryl]-L-serine residue (MNXM13113; chebi:87914), C64H117N3O9PS*2, charge -1, SMILES [*]N[C@@H](COP(=O)([O-])OCC(C)(C)[C@@H](O)C(=O)NCCC(=O)NCCSC(=O)/C=C/CCCCCCCCCCCCCCC/C=C\CCCCCCCCCC/C=C\CCCCCCCCCCCCCCCCCC)C([*])=O
- H2O (WATER; mnx:WATER), H2O, charge 0, SMILES [H]O[H]
EC numbers: 4.2.1.M2

The same reaction in each source database:
- MetaCyc RXN1G-1004: a cis,cis-delta19,31-3-hydroxyC50:2-[acp] => a trans-delta2-cis,cis-delta19,31-C50:3-[acp] + H2O
- ModelSEED rxn26533 (3-cis,cis-delta19,31-3-hydroxyC50:2-[acyl-carrier protein] dehydratase; RXN1G-1004.c): a cis,cis-delta19,31-3-hydroxyC50:2-[acp] = H2O + a trans-delta2-cis,cis-delta19,31-C50:3-[acp]
